# Mead acid
KEGG compound C21938
Also called: 5,8,11-Eicosatrienoic acid; (5Z,8Z,11Z)-Eicosatrienoate; 5Z,8Z,11Z-Eicosatrienoic acid; (5Z,8Z,11Z)-Icosatrienoic acid; (5Z,8Z,11Z)-Icosa-5,8,11-trienoic acid

## Properties
  Formula: C20H34O2
  Exact mass: 306.2559
  Mol weight: 306.4828

## Classification
  Lipids > FA  Fatty acyls > FA01 Fatty Acids and Conjugates > FA0103 Unsaturated fatty acids > Polyunsaturated fatty acids

## Cross-references
  PubChem: 376218971
  LIPIDMAPS: LMFA01030381
